N5,N10-methylene-5,6,7,8-tetrahydromethanopterin (cpd15894) in ModelSEED biochemistry

formula C36H48N7O19P, charge -4, mass 913.0

BiGG mleneh4spt

Formed in:
- coenzyme ferredoxin 420-2 (reduced) + methenyl-tetrahydrosarcinapterin <=> H+ + coenzyme ferredoxin 420-2 (oxidized) + N5,N10-methylene-5,6,7,8-tetrahydromethanopterin (rxn10515)
Consumed in:
- coenzyme ferredoxin 420-2 (reduced) + N5,N10-methylene-5,6,7,8-tetrahydromethanopterin <=> coenzyme ferredoxin 420-2 (oxidized) + N5-methyl-tetrahydrosarcinapterin (rxn10516)